Candidate Homo sapiens genes, from OCR of the figure and alias matching: ACTC1, ACTG2, ACTB, CDC42, ACTA2, ACTA1, ACTG1, KRIT1

Caption: Updated model for the translation of FSS to stimulated endocytosis. Our data support a model in which exposure to FSS increases apical endocytic capacity in PT cells via a pathway that requires mechanosensation by the primary cilium. Our previous studies demonstrated that this response requires extracellular Ca2+ and is mediated by release of ATP and purinergic receptor (P2R) signaling that leads to release of Ca2+ from endoplasmic reticulum (ER) stores. Here we show that FSS‐stimulated endocytosis requires calmodulin (CaM) mediated activation of Cdc42. We hypothesize that Cdc42 modulates cytoskeletal dynamics that lead to increased endocytic capacity.
Paper: Cdc42 activation couples fluid shear stress to apical endocytosis in proximal tubule cells. Sohinee Bhattacharyya, et al. Physiol Rep. 2017 Oct;5(19):e13460. PMC5641940, Figure 4
Pathway figure: Updated model for the translation of FSS to stimulated endocytosis
